Ext1 mouse PMID:26295701
GO-CAM causal activity model. Organism: Mus musculus.

Activities:
1. activity of Ext1 [mutant phenotype: PMID 26295701]
   occurs in: secondary heart field [PMID 26295701]; neural crest cell [PMID 26295701]
   is causally upstream of or within blood vessel remodeling [mutant phenotype: PMID 26295701] (outflow tract remodeling)
2. activity of Ext1 [mutant phenotype: PMID 26295701]
   occurs in: heart [PMID 26295701]
   is causally upstream of or within step 3 (neural crest cell differentiation) [mutant phenotype: PMID 26295701]
3. neural crest cell differentiation
   part of: outflow tract morphogenesis (part of heart formation) [PMID 26295701]
4. activity of Ext1 [mutant phenotype: PMID 26295701]
   occurs in: pharyngeal mesoderm [PMID 26295701]
   is causally upstream of or within, positive effect (+) step 5 (fibroblast growth factor receptor signaling pathway) [mutant phenotype: PMID 26295701]
5. fibroblast growth factor receptor signaling pathway
   part of: outflow tract morphogenesis (part of heart formation) [PMID 26295701]
6. activity of Ext1 [mutant phenotype: PMID 26295701]
   is causally upstream of or within step 7 (heart field specification) [mutant phenotype: PMID 26295701]
7. heart field specification
   part of: outflow tract morphogenesis (part of heart formation) [PMID 26295701]

Gene products: Ext1